Bidirectional immunomodulation using cGAS-STING
Bidirectional regulation of the cGAS-STING pathway in the immunosuppressive tumor microenvironment and its association with immunotherapy. Yurui Zhang, et al. Front Immunol. 2024;15(NA). PMC11502381, F1

Bidirectional immunomodulation using cGAS-STING. When cGAS binds to cytosolic DNA in tumor cells, it can form 2'3'-cGAMP, which translocates to the ER as a second messenger and activates the transmembrane receptor protein STING. The 2'3'-cGAMP can also be translocated from one cell to another via cellular gap junction proteins, thereby activating the STING cascade signaling in other cells. Activated STING interacts with TBK1 and promotes TBK1 phosphorylation, thereby phosphorylating STING. Phosphorylated STING activates IRF3, which translocates to the nucleus and activates IFN-I gene transcription, thereby promoting IFN-I secretion from tumor cells. However, IFN-I upregulated PD-L1 expression in tumor cells and reduced the immune response. Additionally, IFN-I induced Treg infiltration by upregulating IL-10 expression, leading to immune escape. Moreover, STING mediates NF-κB activation and promotes IL-6 secretion, thereby promoting tumor cell survival. DCs in the TME take up broken tumor DNA, initiating the cGAS/STING/TBK1/IRF3 pathway and promoting MHC molecule expression. Subsequently, DCs can present tumor antigens to T cells and induce CD8+ T cell activation to exert anti-tumor effects
